MIR509-3 (Homo sapiens): relations recorded in Comparative Toxicogenomics Database

MIR509-3 is affected by progesterone [PMID 22950660]; sodium arsenite [PMID 34032870].